Hexosamine biosynthetic pathway
Fueling the fire: emerging role of the hexosamine biosynthetic pathway in cancer. Neha M. Akella, et al. BMC Biol. 2019;17:52. PMC6610925, F1

The hexosamine biosynthetic pathway. Glucose enters the cell and undergoes two-step conversion to fructose-6P (fructose-6-phosphate), after which approximately 95% of it proceeds to glycolysis and 3–5% of it is converted to glucosamine-6P (glucosamine-6-phosphate) by the enzyme GFAT (glutamine:fructose-6-phosphate amidotransferase), utilizing glutamine that enters the cell. GFAT catalyzes the first and rate-limiting step in the formation of hexosamine products and thus is a key regulator of HBP. GNA1/GNPNAT1 (glucosamine-6-phosphate N-acetyltransferase) then converts glucosamine-6P (which can also be made by glucosamine entering the cell) into GlcNAc-6P (N-acetylglucosamine-6-Phosphate), also utilizing acetyl-CoA that is made from fatty acid metabolism. This is then converted to GlcNAc-1P (N-acetylglucosamine 1-phosphate) by PGM3/AGM1 (phosphoglucomutase) and further to UDP-GlcNAc (uridine diphosphate N-acetylglucosamine) by UAP/AGX1 (UDP-N-acetylhexosamine pyrophosphorylase), utilizing UTP from the nucleotide metabolism pathway. UDP-GlcNAc is then used for N-linked and O-linked glycosylation in the ER and Golgi and for O-GlcNAc modification of nuclear and cytoplasmic proteins by OGT (O-GlcNAc transferase). OGA (O-GlcNAcase) catalyzes the removal of O-GlcNAc and adds back GlcNAc to the HBP pool for re-cycling through salvage pathway (Fig. )

Possible Homo sapiens genes, matched automatically to the figure's text: PGM3, OGT, OGA
